Pathway figure: Porous organic polymers based on carbon–carbon coupling reaction: synthesis and applications
Paper: Porous organic polymers based on carbon–carbon coupling reaction: synthesis and applications. Yifan Li, et al. Chem Sci. 2026 Mar 25;17(16). PMC13034183, F6

Caption: (a) The synthetic pathway to produce the porous polymers and molecular structures of PAF-64, PAF-65 and PAF-66.12 Copyright 2024 the Royal Society of Chemistry. (b) The synthetic pathway to produce the porous polyadamantane.23 Copyright 2026 Science China Press
